Data on one enzyme class from the literature (BRENDA) (part 4 of 6)

Janin, Y.L. ATPase inhibitors of heat-shock protein 90, second season (2010), Drug Discov. Today, 15, 342-353.
Organisms: Homo sapiens
Inhibitors (-): 2-[(6-bromo-1,3-benzodioxol-5-yl)methyl]-1-methyl-5-(propanoylamino)-1H-imidazole-4-carboxamide; 2-[(E)-2-(2-hydroxy-3-methoxyphenyl)ethenyl]-3-(4-methoxycyclohexyl)quinazolin-4(3H)-one; 2-[2-[(4-methoxy-3,5-dimethyl-3,4-dihydropyridin-2-yl)methyl]-7,8-dihydro-2H-6-thia-1,2,3,5-tetraazaacenaphthylen-7-yl]-N-(5-methyl-1,3-thiazol-2-yl)acetamide; 2-[4-(1-methyl-1H-indol-5-yl)-5-sulfanyl-4H-1,2,4-triazol-3-yl]-6-(propan-2-yl)pyridine-3,5-diol; 2-[6-amino-2-fluoro-8-[(6-iodo-1,3-benzodioxol-5-yl)methyl]-9H-purin-9-yl]ethyl sulfamate; 2-[6-amino-8-[(6-bromo-1,3-benzodioxol-5-yl)sulfanyl]-9H-purin-9-yl]-N-hydroxyacetamide; 2-[[4-(2-chloro-5-hydroxy-4-methoxyphenyl)-5-cyano-7H-pyrrolo[2,3-d]pyrimidin-2-yl]sulfanyl]-N,N-dimethylacetamide; 2-[[5-(1,3-benzodioxol-5-yl)-4-phenyl-4H-1,2,4-triazol-3-yl]sulfanyl]-1-phenylethanone; 2-[[6-(dimethylamino)-1,3-benzodioxol-5-yl]sulfanyl]-1-[2-[(2,2-dimethylpropyl)amino]ethyl]-1H-imidazo[4,5-c]pyridin-4-amine (CUDC-305); 3,6-diamino-5-cyano-4-(4-methoxy-3-[[3-(trifluoromethyl)benzoyl]amino]phenyl)thieno[2,3-b]pyridine-2-carboxamide; 3-(cyclopentylmethyl)-6-hydroxy-N-methyl-N-[4-(morpholin-4-yl)phenyl]-1H-indazole-5-carboxamide; 3-benzyl-4-fluoro-1H-indazol-6-ol; 3-[(4-hydroxycyclohexyl)amino]-2',3'-dimethoxybiphenyl-4-carbonitrile; 4-(1-phenyl-1H-1,2,3-triazol-4-yl)-6-(propan-2-yl)benzene-1,3-diol; 4-(2,4-dichloro-5-methoxyphenyl)-2,6-dimethyl-7H-pyrrolo[2,3-d]pyrimidine-5-carbonitrile; 4-(2,4-dichloro-5-methoxyphenyl)-2-[2-(diethylamino)ethoxy]-7H-pyrrolo[2,3-d]pyrimidine-5-carbonitrile; 4-(2,4-dichlorophenyl)-1H-pyrrolo[2,3-b]pyridine-3-carbonitrile; 4-(4-[4-methoxy-3-[methyl(2-methylpropyl)amino]phenyl]-5-sulfanyl-4H-1,2,4-triazol-3-yl)-6-(propan-2-yl)benzene-1,3-diol; 4-(but-2-yn-1-yl)-6-[4-(4-methoxyphenyl)-5-methyl-1,2-oxazol-3-yl]benzene-1,3-diol; 4-([2-carbamoyl-5-[6,6-dimethyl-4-oxo-3-(trifluoromethyl)-3a,4,5,6,7,7a-hexahydro-1H-indazol-1-yl]phenyl]amino)cyclohexyl glycinate (SNX-5422); 4-amino-11,18,20-trimethyl-7-thia-3,5,11,15-tetraazatricyclo[15.3.1.12,6]docosa-1(21),2(22),3,5,17,19-hexaene-10,16-dione; 4-chloro-6-(2,4-dichlorophenyl)pyrimidin-2-amine; 4-chloro-6-(5-[[2-(morpholin-4-yl)ethyl]amino]-1,2-benzoxazol-3-yl)benzene-1,3-diol; 4-chloro-6-phenylpyrimidin-2-amine; 4-chloro-6-[5-(4-ethoxyphenyl)-1,2,3-thiadiazol-4-yl]benzene-1,3-diol; 4-ethyl-6-[4-(4-methoxynaphthalen-1-yl)-5-sulfanyl-4H-1,2,4-triazol-3-yl]benzene-1,3-diol; 4-ethyl-6-[5-hydroxy-4-(naphthalen-1-yl)-1H-pyrazol-3-yl]benzene-1,3-diol; 4-[2-amino-4-chloro-7-[(4-methoxy-3,5-dimethylpyridin-2-yl)methyl]-7H-pyrrolo[2,3-d]pyrimidin-5-yl]but-3-yn-1-ol; 4-[4-(1,3-benzodioxol-5-yl)-5-methyl-1H-pyrazol-3-yl]-6-ethylbenzene-1,3-diol; 4-[4-(1-methyl-1H-indol-5-yl)-5-[(pyridin-3-ylmethyl)sulfanyl]-4H-1,2,4-triazol-3-yl]-6-(propan-2-yl)benzene-1,3-diol; 4-[4-(2-fluorophenyl)-5-hydroxy-4H-1,2,4-triazol-3-yl]-6-(2-phenylethyl)benzene-1,3-diol; 4-[4-(6-fluoro-1H-benzimidazol-2-yl)-9H-carbazol-9-yl]-2-[(trans-4-hydroxycyclohexyl)amino]benzamide; 4-[5-hydroxy-4-(1-methyl-1H-indol-5-yl)-4H-1,2,4-triazol-3-yl]-6-(propan-2-yl)benzene-1,3-diol; 4-[5-hydroxy-4-[4-(morpholin-4-yl)phenyl]-4H-1,2,4-triazol-3-yl]-6-(propan-2-yl)benzene-1,3-diol; 4-[6,6-dimethyl-4-oxo-3-(trifluoromethyl)-3a,4,5,6,7,7a-hexahydro-1H-indazol-1-yl]-2-[(4-hydroxycyclohexyl)amino]benzamide (SNX-2112); 5-(5-chloro-2,4-dihydroxyphenyl)-N-ethyl-4-(4-methoxyphenyl)-1,2-oxazole-3-carboxamide; 5-(5-ethyl-2,4-dihydroxyphenyl)-1-(naphthalen-1-yl)-1,3-dihydro-2H-imidazol-2-one; 5-amino-1-(5-aminopentyl)-2-[(6-iodo-1,3-benzodioxol-5-yl)sulfanyl]-1H-imidazole-4-carboxamide; 5-amino-1-[(2S,3S,4R,5S)-3,4-dihydroxy-5-(hydroxymethyl)tetrahydrofuran-2-yl]-1H-imidazole-4-carboxamide; 5-hydroxy-4-[5-hydroxy-4-[6-(morpholin-4-yl)pyridin-3-yl]-4H-1,2,4-triazol-3-yl]-2-(propan-2-yl)phenyl dihydrogen phosphate; 5-[2,4-dihydroxy-5-(propan-2-yl)phenyl]-N-ethyl-4-[4-(morpholin-4-yl)phenyl]-1,2-oxazole-3-carboxamide (NVP-AUY922); 6-(4-benzylpiperazin-1-yl)-2-chloro-9H-purine; 6-bromo-N-[4-(quinolin-3-yl)-9H-fluoren-9-yl]-1,8a-dihydropyrido[2,3-d]pyrimidine-5-carboxamide
Inhibitors (-): 6-chloro-9-[(3,5-dimethylpyridin-2-yl)methyl]-9H-purin-2-amine; 6-chloro-9-[(4-methoxy-3,5-dimethylpyridin-2-yl)methyl]-9H-purin-2-amine (CNF-2024/BIIB021); 6-[(2R)-2-[(5-fluoro-2-methoxyphenoxy)methyl]pyrrolidin-1-yl]-9H-purine; 7-[2,4-dichloro-6-[2-(1H-pyrazol-1-yl)ethoxy]phenyl][1,3]thiazolo[5,4-d]pyrimidin-5-amine; 8-[(6-iodo-1,3-benzodioxol-5-yl)sulfanyl]-9-[3-(propan-2-ylamino)propyl]-9H-purin-6-amine (PU-H71); 8-[(7-chloro-1,3-benzothiazol-2-yl)sulfanyl]-9-[2-(cyclopropylamino)ethyl]-9H-purin-6-amine; 8-[[5-(diethylamino)pentyl]amino]quinolin-6-ol; 9-[2-[(2,2-dimethylpropyl)amino]ethyl]-8-[(2-iodo-5-methoxyphenyl)sulfanyl]-9H-purin-6-amine; ADP; alvespimycin; cyclohexyl 5-[6-amino-8-[(6-iodo-1,3-benzodioxol-5-yl)sulfanyl]-9H-purin-9-yl]-L-norvalinate; deguelin (inhibits HSP90 by interacting with its ATP-binding pocket); ethyl (4-[3-[2,4-dihydroxy-5-(propan-2-yl)phenyl]-5-sulfanyl-4H-1,2,4-triazol-4-yl]benzyl)carbamate; ethyl 2-amino-4-(4-bromo-2-chloro-5-methoxyphenyl)-5,7-dihydro-6H-pyrrolo[3,4-d]pyrimidine-6-carboxylate; ethyl 4-[2,4-dihydroxy-5-(propan-2-yl)phenyl]-6-methyl-2-oxo-1,2-dihydropyrimidine-5-carboxylate; geldanamycin; KW-2478; methyl (2E)-3-[2-amino-4-(1,3-dihydro-2H-isoindol-2-ylcarbonyl)quinazolin-6-yl]prop-2-enoate; MPC-3100; N-benzyl-6-(3-[[(2,6-dichloro-9H-purin-9-yl)acetyl]amino]-8-azabicyclo[3.2.1]oct-8-yl)pyridine-3-carboxamide; N-butyl-2,4-dihydroxy-5-[(5-hydroxy-1,3-dihydro-2H-isoindol-2-yl)carbonyl]benzamide; N-[2-(dimethylamino)ethyl]-6-[3-[(4-methoxy-2-methylbenzoyl)amino]-8-azabicyclo[3.2.1]oct-8-yl]pyridine-3-carboxamide; N-[4-(3H-imidazo[4,5-c]pyridin-2-yl)-9H-fluoren-9-yl]quinoline-5-carboxamide; N-[4-hydroxy-3-(2-hydroxynaphthalen-1-yl)phenyl]thiophene-2-sulfonamide; NVPHSP990; pochonin D; radicicol; retaspimycin (IP-504); STA-1474; STA-9090; tanespimycin; XL888; [(2R)-1-(5-chloro-2,4-dihydroxybenzoyl)pyrrolidin-2-yl](1,3-dihydro-2H-isoindol-2-yl)methanone; [1-(3-bromo-4-cyanophenyl)-2-oxo-2,4,5,6,7,7a-hexahydro-1H-indol-3-yl]acetic acid; [2,4-dihydroxy-5-(propan-2-yl)phenyl](5-[[methyl(piperidin-1-yl)amino]methyl]-1,3-dihydro-2H-isoindol-2-yl)methanone (AT-13387); [4-[(2S)-1-(5-chloro-2,4-dihydroxybenzoyl)pyrrolidin-2-yl]phenyl](3,3-difluoropyrrolidin-1-yl)methanone
Function: physiological function (HSP90 is involved in the proper folding or refolding of approximately 200 client proteins)

Cho, H.J.; Gee, H.Y.; Baek, K.H.; Ko, S.K.; Park, J.M.; Lee, H.; Kim, N.D.; Lee, M.G.; Shin, I. A small molecule that binds to an ATPase domain of Hsc70 promotes membrane trafficking of mutant cystic fibrosis transmembrane conductance regulator (2011), J. Am. Chem. Soc., 133, 20267-20276.
Organisms: Homo sapiens
Substrates and products: ATP + H2O -> ADP + phosphate
Inhibitors (-): 4-([2-[3,5-bis(trifluoromethyl)phenyl]-4,5-bis(4-methoxyphenyl)-1H-imidazol-1-yl]methyl)benzoic acid (inhibits the ATPase activity of Hsc70 by binding to its ATPase domain); apoptozole (inhibits Hsc70 activity by binding to its ATPase domain)
Function: metabolism (Hsc70 plays a crucial role in degradation of mutant CFTR by the ubiquitin-proteasome system. The small molecule apoptozole has high cellular potency to promote membrane trafficking of mutant DeltaF508 and its chloride channel activity in cystic fibrosis cells. Apoptozole inhibits the ATPase activity of Hsc70 by binding to its ATPase domain and apoptozole suppresses ubiquitination of DeltaF508 maybe by blocking interaction of the mutant with Hsc70 and E3 ubiquitin ligase CHIP, and, as a consequence, it enhances membrane trafficking of the mutant)
pH optimum: 7.4 (assay at)
Temperature optimum: 37 °C (assay at)
Crystal structure: molecular docking studies with Hsc70 and apoptozole. The 3,5-bis(trifluoromethyl)phenyl group of apoptozole interacts with the binding site of a triphosphate moiety of ATP through polar interactions, and the two 4-methoxy phenyl moieties of apoptozole are located at the adenosine binding site of Hsc70. The CONH2 group of apoptozole can interact with the Glu376 side chain of Hsc70 via a hydrogen-bonding interaction

Gao, X.C.; Zhou, C.J.; Zhou, Z.R.; Wu, M.; Cao, C.Y.; Hu, H.Y. The C-terminal helices of heat shock protein 70 are essential for J-domain binding and ATPase activation (2012), J. Biol. Chem., 287, 6044-6052.
Organisms: Homo sapiens
Substrates and products: ATP + H2O -> ADP + phosphate
Variants: in vitro studies demonstrate that the N terminus of HSP70 including the ATPase domain and the substrate-binding beta-subdomain is not sufficient to bind with the J domain of HSJ1a. The C-terminal helical alpha-subdomain of HSP70 (residues 562610), is crucial for binding with the J domain of HSJ1a and stimulating the ATPase activity of HSP70
pH optimum: 7 (assay at)
Temperature optimum: 37 °C (assay at)
Cloning: expressed in Escherichia coli

Liu, Y.; Gierasch, L.; Bahar, I. Role of Hsp70 ATPase domain intrinsic dynamics and sequence evolution in enabling its functional interactions with NEFs (2010), PLoS Comput. Biol., 6, e1000931.
Organisms: Homo sapiens
Natural substrates and products: NEF binding stabilizes the ATPase domain in an open form and thereby facilitates the nucleotide exchange step of the chaperone cycle

Ngansop, F.; Li, H.; Zolkiewska, A.; Zolkiewski, M. Biochemical characterization of the apicoplast-targeted AAA+ ATPase ClpB from Plasmodium falciparum (2013), Biochem. Biophys. Res. Commun., 439, 191-195.
Organisms: Plasmodium falciparum
Natural substrates and products: ATP + H2O -> ADP + phosphate; PfClpB1 reactivates aggregated firefly luciferase, but the PfClpB1-mediated aggregate reactivation is inhibited in the presence of Escherichia coli DnaK, DnaJ, and GrpE. The lack of effective cooperation between PfClpB1 and the bacterial DnaK system may arise from the Plasmodium-specific sequence of the ClpB middle domain. The recombinant PfClpB1 interacts with and reactivates aggregated luciferase even in the absence of the co-chaperones
Metals and ions: Mg2+ (required)
Activators (+): casein; polylysine
Function: evolution (ClpB is a molecular chaperone from the AAA+ superfamily of ATPases, Hsp100 subfamily of AAA+ ATPases); the enzyme structure contains two highly-conserved ATP-binding modules D1 and D2, the N-terminal domain, and the middle domain. The nucleotide-binding Walker A/B and sensor-1/-2 motifs as well as the substrate-binding pore motifs are present in the sequence, the N-terminal leader sequences that specify their cellular localization, and the endoplasmic reticulum-targeting signal sequence with the predicted signal peptide cleavage between Ser23 and Lys24 in PfClpB1. PfClpB1 also contains a 120-residue long predominantly basic, K- and N-rich segment, which is a predictor of an apicoplast-targeting sequence; physiological function (ClpB is a molecular chaperone, which reactivates aggregated proteins in cooperation with the DnaK chaperone system. ClpB is essential for infectivity and in-host survival. The chaperone activity of PfClpB1 may support survival of Plasmodium falciparum by maintaining the folding status and activity of apicoplast proteins. The ATP hydrolysis-driven reactivation of aggregates mediated by ClpB is linked to substrate translocation through the narrow central pore in the hexameric assembly)
Localisation: apicoplast
Post-translational modification: proteolytic modification (the enzyme contains the endoplasmic reticulum-targeting signal sequence with the predicted signal peptide cleavage between Ser23 and Lys24 in PfClpB1)
Subunits: hexamer (the biologically active form of bacterial ClpB is a cylinder-shaped homohexamer. The self-association of ClpB into hexamers is induced by nucleotide binding)
pH optimum: 7.5 (aggregate reactivation activity at); 8 (ATPase activity at)
Temperature optimum: 37 °C (assay at)

Aguado, A.; Fernandez-Higuero, J.A.; Cabrera, Y.; Moro, F.; Muga, A. ClpB dynamics is driven by its ATPase cycle and regulated by the DnaK system and substrate proteins (2015), Biochem. J., 466, 561-570.
Organisms: Plasmodium falciparum
Natural substrates and products: ATP + H2O -> ADP + phosphate; association between ClpB and DnaK at the protein aggregate surface, the substrate-binding domain of DnaK regulates ClpB dynamics
Metals and ions: Mg2+ (required)
Activators (+): alpha-casein; deletion of the N-terminal domain activates the basal activity 2fold, whereas elimination of the M domain increases the ATPase activity 10fold in the presence of casein
Function: each monomer of the hexameric enzyme containing four domains: an N-terminal domain, which improves the reactivation efficiency of stable protein aggregates, connected to the rest of the protein by a conserved linker, two nucleotide-binding domains (NBD1 and NBD2) that bind and hydrolyse ATP, and a middle (M) domain. The M domain, which is specific for ClpB and its homologues, is inserted into the NBD1, folds as a coiled-coil structure built up by four helices and is strictly required for the disaggregase activity of the chaperone. ClpB dynamics is modulated by the DnaK system and substrate proteins, effect of the N-terminal and M domains on ClpB dynamics, overview. The substrate-binding domain of DnaK regulates ClpB dynamics
Localisation: apicoplast
Variants: E371C (site-directed mutagenesis, the chaperone activity of ClpBE731C is similar to that of the wild-type protein); deletion of the N-terminal domain activates the basal activity 2fold, whereas elimination of the M domain increases the ATPase activity 10fold in the presence of casein. Attachment of fluorescent probes in the M domain and NBD2 does not affect the activity of ClpBS433C, it decreases that of ClpBE731C, especially when labelled with Alexa Fluor 350 (3fold reduction), and severely inhibits the ClpBS499C variant, overview; S433C (site-directed mutagenesis, the chaperone activity of ClpBS433C is similar to that of the wild-type protein); S499C (site-directed mutagenesis, the mutant shows 10-20fold increased ATPase activity, the chaperone activity of mutantt ClpBS499C is 20-25% more efficient than the wild-type)
Subunits: homohexamer (each monomer contains four domains, an N-terminal domain, two nucleotide-binding domains (NBD1 and NBD2), and a middle (M) domain. The M domain, which is specific for ClpB and its homologues, is inserted into the NBD1, folds as a coiled-coil structure built up by four helices. ATP binding to ClpB stabilizes the protein hexamer and ADP dissociates it)
pH optimum: 7.5 (assay at)
Temperature optimum: 25-30 °C (assay at)
Stability: ATP binding to ClpB stabilizes the enzyme hexamer and ADP dissociates it

Araujo, T.L.; Borges, J.C.; Ramos, C.H.; Meyer-Fernandes, J.R.; Oliveira Junior, R.S.; Pascutti, P.G.; Foguel, D.; Palhano, F.L. Conformational changes in human Hsp70 induced by high hydrostatic pressure produce oligomers with ATPase activity but without chaperone activity (2014), Biochemistry, 53, 2884-2889.
Organisms: Homo sapiens
Natural substrates and products: ATP + H2O -> ADP + phosphate
Metals and ions: Mg2+ (required)
Function: conformational changes in human Hsp70 induced by high hydrostatic pressure produce oligomers with ATPase activity but without chaperone activity
Localisation: cytosol
Subunits: although monomeric Hsp70 is very sensitive to hydrostatic pressure, the protein does not return to its native state after removal of the pressure but instead forms oligomeric species that lose chaperone activity but retain ATPase activity, overview

Flores-Perez, U.; Jarvis, P. Molecular chaperone involvement in chloroplast protein import (2013), Biochim. Biophys. Acta, 1833, 332-340.
Organisms: Arabidopsis thaliana, Physcomitrium patens, Pisum sativum
Natural substrates and products: ATP + H2O -> ADP + phosphate [Pisum sativum, Physcomitrium patens, Arabidopsis thaliana]; the imsHsp70 isoform is supposed to interact with translocating preproteins in pea chloroplasts [Pisum sativum]
Cofactors: Hsp70s invariably require a J-domain protein and, almost always, a nucleotide exchange factor (e.g., GrpE) as partners in order to be completely functional [Pisum sativum, Physcomitrium patens, Arabidopsis thaliana]
Metals and ions: Mg2+ (required) [Pisum sativum, Physcomitrium patens, Arabidopsis thaliana]
Function: evolution (chloroplast stromal Hsp70s are believed to exist in a variety of plant species, including Arabidopsis, pea, poplar, rice, sorghum and moss) [Pisum sativum, Physcomitrium patens, Arabidopsis thaliana]; malfunction (the Arabidopsis Hsp70 knockout mutant cpshsc70-1 shows that stromal Hsp70 is important for the import of both photosynthetic and non-photosynthetic precursor proteins, especially at early developmental stages) [Arabidopsis thaliana]; malfunction (the Arabidopsis Hsp70 knockout mutant cpshsc70-2 shows that stromal Hsp70 is important for the import of both photosynthetic and non-photosynthetic precursor proteins, especially at early developmental stages) [Arabidopsis thaliana]; metabolism (several chaperones and cochaperones mediate different stages of chloroplast import of preproteins, which are in a largely unfolded state. Cytosolic factors such as Hsp90, Hsp70 and 14-3-3 may assist preproteins to reach the TOC complex, i.e. translocon at the outer envelope membrane of chloroplasts complex, at the chloroplast surface, preventing their aggregation or degradation. Chaperones may also be involved in the intermembrane space transport. Preprotein translocation is completed at the trans side of the inner membrane by ATP-driven motor complexes. A stromal Hsp100-type chaperone, Hsp93, cooperates with Tic110 and Tic40 in one such motor complex, while stromal Hsp70 is proposed to act in a second, parallel complex. Upon arrival in the stroma, chaperones (e.g., Hsp70, Cpn60, cpSRP43) also contribute to the folding, assembly or onward intraorganellar guidance of the proteins. Chaperone involvement in the stroma during chloroplast protein import, modeling, detailed overview) [Pisum sativum, Physcomitrium patens, Arabidopsis thaliana]; isoform Hsp70-1 cannot substitute the loss of Hsp70-2 despite their high degree of similarity [Physcomitrium patens]; isoform Hsp70-3 cannot substitute the loss of Hsp70-2 despite their high degree of similarity [Physcomitrium patens]; isolated chloroplasts containing the temperature-sensitive Hsp70-2 protein display lower import competence after heat-shock treatment, when compared with wild-type chloroplasts. Neither of the other two isoforms, Hsp70-1 and Hsp70-3, can substitute the loss of Hsp70-2 despite their high degree of similarity [Physcomitrium patens]; physiological function (Hsp70 is involved in te chloroplast import of preproteins. It may form a guidance complex together with 14-3-3 that delivers phosphorylated preproteins to the Toc34 receptor. Hsp70 is also proposed to deliver preproteins to the OEP61 protein) [Arabidopsis thaliana]; physiological function (Hsp70 is involved in te chloroplast import of preproteins. Stromal Hsp70 might provide the driving force in chloroplast protein import) [Pisum sativum, Physcomitrium patens]; physiological function (Hsp70 is involved in te chloroplast import of preproteins. Stromal Hsp70 might provide the driving force in chloroplast protein import. It may form a guidance complex together with 14-3-3 that delivers phosphorylated preproteins to the Toc34 receptor. Hsp70 is also proposed to deliver preproteins to the OEP61 protein) [Arabidopsis thaliana]; physiological function (Hsp70 is involved in the chloroplast import of preproteins. Stromal Hsp70 might provide the driving force in chloroplast protein import) [Arabidopsis thaliana]
Localisation: chloroplast [Arabidopsis thaliana]; chloroplast intermembrane space (of chloroplast envelope membranes) [Arabidopsis thaliana]; chloroplast membrane (three pea chloroplastic Hsp70 isoforms, of which two are soluble proteins located in the stroma, and one isoform, termed imsHsp70 isoform, is tightly associated to the outer membrane but not exposed at the outer surface of the chloroplasts) [Pisum sativum]; chloroplast stroma (associated to the membrane channel of the inner envelope membrane, at the stromal side) [Physcomitrium patens]; chloroplast stroma (three pea chloroplastic Hsp70 isoforms, of which two are soluble proteins located in the stroma, and one isoform, termed imsHsp70 isoform, is tightly associated to the outer membrane but not exposed at the outer surface of the chloroplasts) [Pisum sativum]; cytosol [Arabidopsis thaliana]; three putative chloroplastic Hsp70 isozymes, two of them, AtHsp70-6 and AtHsp70-7 (alternatively called cpHsc70-1 and cpHsc70-2, respectively, for chloroplast Heat shock cognate protein, 70 kD) are localized in the soluble fraction of chloroplasts while the third, AtHsp70-8, is not even imported into chloroplasts in vitro [Arabidopsis thaliana]
Source tissue: leaf [Pisum sativum, Arabidopsis thaliana]
Variants: consstruction of a temperature-sensitive hsp70-2 knockout mutant [Physcomitrium patens]
Subunits: unlike Hsp100s, Hsp70-type chaperones do not oligomerize. They transiently associate with exposed hydrophobic segments of client proteins via a carboxy-terminal substrate binding domain (SBD), thereby preventing aggregation and promoting proper folding [Pisum sativum, Physcomitrium patens, Arabidopsis thaliana]

Hu, Y.H.; Dang, W.; Zhang, M.; Sun, L. Japanese flounder (Paralichthys olivaceus) Hsp70: adjuvant effect and its dependence on the intrinsic ATPase activity (2012), Fish Shellfish Immunol., 33, 829-834.
Organisms: Paralichthys olivaceus
Natural substrates and products: ATP + H2O -> ADP + phosphate
Metals and ions: Mg2+ (required)
Function: all Hsp70 molecules possess a conserved architecture that consists of a 44 kDa N-terminal adenine nucleotide-binding domain (NBD), which hydrolyzes ATP and thus is also called the ATPase domain, an 18 kDa substrate-binding domain (SBD) that contains a hydrophobic pocket in which direct substrate interaction occurs, and a 10 kDa C-terminal domain (CTD) that facilitates substrate trapping by forming a lid-like structure over the substrate binding pocket. PoHsp70 possesses an ATPase domain (residues 108e433) that contains the conserved residues (D201, S210, and G341) involved in ATP binding; physiological function (heat shock protein 70 is a molecular chaperone that plays an important role in protein folding and transport. It is also involved in regulation of innate and adaptive immune response. PoHsp70 is an effective adjuvant and that the adjuvanticity of PoHsp70 requires the intrinsic ATPase activity)
Expression: up-regulated (expression of PoHsp70 is upregulated in a time-dependent manner by vaccination of flounder with a DNA vaccine, pSia10, that expresses a Streptococcus iniae antigen Sia10)
Localisation: cytosol
Variants: a mutant PoHsp70, PoHsp70M, that bears a mutation of the ATPase-associated domain, is completely abolished in activity. Construction of the DNA vaccine plasmids with wild-type and mutant enzymes, pSia10Hsp70 and pSia10Hsp70M. pSia10Hsp70 induces a survival rate that is significantly higher than that induced by pSia10, while pSia10Hsp70M induces a survival rate similar to that induced by pSia10
Subunits: x * 70100, about, sequence calculation; all Hsp70 molecules possess a conserved architecture that consists of a 44 kDa N-terminal adenine nucleotide-binding domain (NBD), an 18 kDa substrate-binding domain (SBD), and a 10 kDa C-terminal domain (CTD)
Molecular weight: 70100 Da (x * 70100, about, sequence calculation)
pI: 5.4 (sequence calculation)
Cloning: cloning from spleen cDNA, DNA and amino acid sequence determination and analysis, recombinant expression of GST-tagged wild-type and mutant enzymes in Escherichia coli strain BL21(DE3)
Purification: recombinant GST-tagged wild-type and mutant enzymes from Escherichia coli strain BL21(DE3) by glutathione affinity chromatography

Yokoyama, Y.; Ohtaki, A.; Jantan, I.; Yohda, M.; Nakamoto, H. Goniothalamin enhances the ATPase activity of the molecular chaperone Hsp90 but inhibits its chaperone activity (2015), J. Biochem., 157, 161-168.
Organisms: Schizosaccharomyces pombe, Synechococcus elongatus, Synechococcus elongatus PCC 7942
Natural substrates and products: ATP + H2O -> ADP + phosphate [Schizosaccharomyces pombe, Synechococcus elongatus, Synechococcus elongatus PCC 7942]
Metals and ions: Mg2+ (required) [Schizosaccharomyces pombe, Synechococcus elongatus]
Activators (+): goniothalamin (a naturally occurring styryl-lactone, isolated from the air-dried bark of Goniothalamus tapis Miq., that increases both Km and kcat of Hsp90, it binds to the N-terminal domain of Hsp90 activates its ATPase activity, while inhibiting the chaperone function of Hsp90) [Schizosaccharomyces pombe]; goniothalamin (a naturally occurring styryl-lactone, that increases both Km and kcat of Hsp90. Goniothalamin binds to the N-terminal domain of HtpG. Goniothalamin does not influence the interaction of HtpG with a non-native protein or the anti-aggregation activity of HtpG significantly. But it inhibits the activity of HtpG that assists refolding of a non-native protein in cooperation with the Hsp70 chaperone system. Domain competition in presence of goniothalamin, overview. The N-terminal domain inhibits the enhancement of the activity by goniothalamin, whereas HtpG lacking the N-terminal domain, i.e. the middle domain fused to the C-terminal domain, does not affect the enhancement) [Synechococcus elongatus]; tamoxifen (a small molecule activator) [Schizosaccharomyces pombe, Synechococcus elongatus]
Inhibitors (-): goniothalamin (a naturally occurring styryl-lactone, that increases both Km and kcat of Hsp90, it binds to the N-terminal domain of Hsp90 activates its ATPase activity, while inhibiting the chaperone function of Hsp90) [Schizosaccharomyces pombe]; goniothalamin (a naturally occurring styryl-lactone, isolated from the air-dried bark of Goniothalamus tapis Miq., that increases both Km and kcat of Hsp90. Goniothalamin binds to the N-terminal domain of HtpG. Goniothalamin does not influence the interaction of HtpG with a non-native protein or the anti-aggregation activity of HtpG significantly. But it inhibits the activity of HtpG that assists refolding of a non-native protein in cooperation with the Hsp70 chaperone system. Goniothalamin does not inhibit the refolding assisted by the DnaK chaperone system indicating that goniothalamin exerts an inhibitory effect only on the HtpG-assisted refolding process) [Synechococcus elongatus]; radicicol (complete inhibition at 4 nM) [Synechococcus elongatus]
KM: 0.43 mM for ATP (pH 8.0, 37°C in absence of goniothalamin at 0.04 mg/ml) [Synechococcus elongatus]; 0.51 mM for ATP (pH 8.0, 37°C in absence of goniothalamin at 0.04 mg/ml) [Schizosaccharomyces pombe]; 0.66 mM for ATP (pH 8.0, 37°C in presence of goniothalamin at 0.04 mg/ml) [Synechococcus elongatus]; 0.73 mM for ATP (pH 8.0, 37°C in presence of goniothalamin at 0.04 mg/ml) [Schizosaccharomyces pombe]
kcat: 0.0195 s-1 for ATP (pH 8.0, 37°C in absence of goniothalamin at 0.04 mg/ml) [Schizosaccharomyces pombe]; 0.0253 s-1 for ATP (pH 8.0, 37°C in absence of goniothalamin at 0.04 mg/ml) [Synechococcus elongatus]; 0.0408 s-1 for ATP (pH 8.0, 37°C in presence of goniothalamin at 0.04 mg/ml) [Synechococcus elongatus]; 0.0438 s-1 for ATP (pH 8.0, 37°C in presence of goniothalamin at 0.04 mg/ml) [Schizosaccharomyces pombe]
Function: physiological function (Hsp90 is an ATP-dependent molecular chaperone that is involved in important cellular pathways such as signal transduction pathways. The Hsp90 ATPase activity may facilitate elucidation of the chaperone mechanism of Hsp90) [Schizosaccharomyces pombe, Synechococcus elongatus]
pH optimum: 8 (assay at) [Schizosaccharomyces pombe, Synechococcus elongatus]
Temperature optimum: 37 °C (assay at) [Schizosaccharomyces pombe, Synechococcus elongatus]

Cai, K.; Frederick, R.O.; Kim, J.H.; Reinen, N.M.; Tonelli, M.; Markley, J.L. Human mitochondrial chaperone (mtHSP70) and cysteine desulfurase (NFS1) bind preferentially to the disordered conformation, whereas co-chaperone (HSC20) binds to the structured conformation of the iron-sulfur cluster scaffold protein (ISCU) (2013), J. Biol. Chem., 288, 28755-28770.
Organisms: Homo sapiens
Natural substrates and products: ATP + H2O -> ADP + phosphate
Metals and ions: Mg2+ (required)
Activators (+): Hsc20 (the ATPase activity of mtHSP70 is accelerated by co-chaperone HSC20 and further accelerated by HSC20 plus scaffold protein ISCU. mtHSP70 binds preferentially to the D-state of ISCU and that HSC20 binds preferentially to the S-state of ISCU); ISCU (the iron-sulfur cluster scaffold protein, the ATPase activity of mtHSP70 is accelerated by co-chaperone HSC20 and further accelerated by HSC20 plus scaffold protein ISCU. mtHSP70 binds preferentially to the D-state of ISCU and that HSC20 binds preferentially to the S-state of ISCU, detailed interaction analysis)
Specific activity: 0.00167 µmol/min/mg (purified recombinant enzyme, pH 7.5, 25°C, in absence of activators); 0.00283 µmol/min/mg (purified recombinant enzyme, pH 7.5, 25°C, in presence of 0.006 mM HSC20); 0.0075 µmol/min/mg (purified recombinant enzyme, pH 7.5, 25°C, in presence of 0.015 mM ISCU); 0.025 µmol/min/mg (purified recombinant enzyme, pH 7.5, 25°C, in presence of 0.004 mM HSC20 and 0.015 mM ISCU)
Function: metabolism (iron-sulfur cluster biosynthesis involves a scaffold protein (ISCU), cysteine desulfurase (NFS1), chaperone (mtHSP70), and co-chaperone (HSC20). The ATPase activity of mtHSP70 is accelerated by ch-chaperone HSC20 and further accelerated by HSC20 plus scaffold protein ISCU. mtHSP70 binds preferentially to the D-state of ISCU and that HSC20 binds preferentially to the S-state of ISCU)
Localisation: mitochondrion
pH optimum: 7.5 (assay at)
Temperature optimum: 25 °C (assay at)
Cloning: recombinant expression of His-tagged enzyme mtHSP70 as N-terminal SUMO fusion protein, lacking the gene sequence coding for N-terminal mitochondrial targeting peptide, in Escherichia coli
Purification: recombinant His-tagged SUMO fusion enzyme mtHSP70 from Escherichia coli by nickel affinity chromatography, His-tag and SUMO cleavage and again nickel affinity exchange chromatography for tag removal, followed by gel filtration

Yamamoto, S.; Subedi, G.P.; Hanashima, S.; Satoh, T.; Otaka, M.; Wakui, H.; Sawada, K.; Yokota, S.; Yamaguchi, Y.; Kubota, H.; Itoh, H. ATPase activity and ATP-dependent conformational change in the co-chaperone HSP70/HSP90-organizing protein (HOP) (2014), J. Biol. Chem., 289, 9880-9886.
Organisms: Sus scrofa
Natural substrates and products: ATP + H2O -> ADP + phosphate
Metals and ions: Mg2+ (required)
KM: Michaelis-Menten kinetics
kcat: 0.0005 s-1 for ATP (pH 7.4, 37°C); 0.0014 s-1 for ATP (pH 7.4, 37°C)
Function: physiological function (co-chaperones help to maintain cellular homeostasis by modulating the activities of molecular chaperones involved in protein quality control. The HSP70/HSP90-organizing protein (HOP) is a co-chaperone that cooperates with HSP70 and HSP90 in catalysis of protein folding and maturation in the cytosol. HOP has ATP-binding activity comparable to that of HSP70/HSP90, and that HOP slowly hydrolyzes ATP. The ATPase domain of HOP locates in the N-terminal TPR1-DP1-TPR2A segment. HOP changes its conformation in the presence of ATP, its ATPase activity is unaffected by the D186A mutation)
Localisation: cytosol
Source tissue: brain
pH optimum: 7.4 (assay at)
Temperature optimum: 37 °C (assay at)

Enzyme: EC 3.6.4.10: non-chaperonin molecular chaperone ATPase.
Janin 2010, Names used: heat-shock protein 90; Hsp90
Cho 2011, Names used: Hsp70
Gao 2012, Names used: Hsp70
Liu 2010, Names used: Hsp70
Ngansop 2013, Protein: Q8IB03
Ngansop 2013, Names used: AAA+ ATPase ClpB; ClpB; PfClpB1
Aguado 2015, Protein: Q8IB03
Aguado 2015, Names used: ClpB; PfClpB1
Araujo 2014, Names used: Hsp70
Flores-Perez 2013, Protein: HSP70-1 (P22953), HSP70-2 (P22954) (HSP70-1 (P22953): isoform Hsp70-1; isoform Hsp70-1; HSP70-2 (P22954): isoform Hsp70-2; isoform Hsp70-2) [Arabidopsis thaliana]; D2XNF3, D2XNF4 (isoform Hsp70-3; D2XNF3: isoform Hsp70-1; isoform Hsp70-1; D2XNF4: isoform Hsp70-2; isoform Hsp70-2) [Physcomitrium patens]; three isoforms of Hsp70 [Pisum sativum]
Flores-Perez 2013, Names used: Hsp70 [Pisum sativum, Physcomitrium patens, Arabidopsis thaliana]; Hsp70-1 [Arabidopsis thaliana, Physcomitrium patens]; Hsp70-2 [Arabidopsis thaliana, Physcomitrium patens]; Hsp70-3 [Physcomitrium patens]
Hu 2012, Protein: O93240
Hu 2012, Names used: heat shock protein 70; Hsp70; PoHsp70
Yokoyama 2015a, Names used: Hsp90 [Schizosaccharomyces pombe, Synechococcus elongatus]; HtpG [Synechococcus elongatus]
Cai 2013, Names used: mitochondrial chaperone; mtHSP70
Yamamoto 2014, Protein: HSP90AA1 (O02705)
Yamamoto 2014, Names used: Hsp70; Hsp90